GMP biosynthesis via salvage pathway in Nitratidesulfovibrio vulgaris (strain DP4) (Desulfovibrio vulgaris)

Class: Purine metabolism

Sub-pathway: GMP from guanine
Step 1 of 1: Xanthine-guanine phosphoribosyltransferase, gene gpt (Dvul_1928), UniProt A1VES8, EC 2.4.2.-, 2.4.2.22
  guanine + 5-phospho-alpha-D-ribose 1-diphosphate => GMP + diphosphate [RHEA:25424]
  xanthine + 5-phospho-alpha-D-ribose 1-diphosphate => XMP + diphosphate [RHEA:10800]
  hypoxanthine + 5-phospho-alpha-D-ribose 1-diphosphate => IMP + diphosphate [RHEA:17973]
  Cofactors: Mg(2+)
  Location: Cell inner membrane; Peripheral membrane protein
  Function: Purine salvage pathway enzyme that catalyzes the transfer of the ribosyl-5-phosphate group from 5-phospho-alpha-D-ribose 1-diphosphate (PRPP) to the N9 position of the 6-oxopurines guanine and xanthine to form the corresponding ribonucleotides GMP (guanosine 5'-monophosphate) and XMP (xanthosine 5'-monophosphate), with the release of PPi. To a lesser extent, also acts on hypoxanthine.
  Evidence for the pathway: by sequence model
